L-methionine biosynthesis via de novo pathway in Sodalis glossinidius (strain morsitans)

Class: Amino-acid biosynthesis

Sub-pathway: L-methionine from L-homocysteine (MetE route)
Step 1 of 1: 5-methyltetrahydropteroyltriglutamate--homocysteine methyltransferase, gene metE (SG0092), UniProt Q2NWV8, EC 2.1.1.14
  5-methyltetrahydropteroyltri-L-glutamate + L-homocysteine = tetrahydropteroyltri-L-glutamate + L-methionine [RHEA:21196]
  Cofactors: Zn(2+)
  Evidence for the pathway: by sequence model
